# scyllo-inosose 3-dehydrogenase
KEGG ortholog K22231
Symbol: iolM
EC: 1.1.1.-

[Reactions catalysed]
  2,4,6/3,5-Pentahydroxycyclohexanone + NAD+ <=> 3-Dehydro-scyllo-inosose + NADH + H+ (R11770)

[Pathways]
  Inositol phosphate metabolism (map00562)
  Metabolic pathways (map01100)

[Functional classification]
  Enzymes > 1. Oxidoreductases > 1.1  Acting on the CH-OH group of donors > 1.1.1  With NAD+ or NADP+ as acceptor > 1.1.1.-

[Cross-references]
  RN: R11770
  COG: COG1063

[References]
  Rodionova IA et al. Novel inositol catabolic pathway in Thermotoga maritima. Environ Microbiol 15:2254-66 (2013) doi:10.1111/1462-2920.12096
